enviPath rule 4-Halobenzoate derivative + 4-Halophenol derivative > 4-Hydroxybenzoate derivative + Hydroquinone derivative: [#9,#17,#35,#53]-[c:1]1[c:7][c:6][c:5](-[$(O[H]),$([C](-[O-])=O):4])[c:9][c:8]1>>[#8]-[c:1]1[c:7][c:6][c:5](-[$(O[H]),$([C](-[O-])=O):4])[c:9][c:8]1

[#9,#17,#35,#53]-[c:1]1[c:7][c:6][c:5](-[$(O[H]),$([C](-[O-])=O):4])[c:9][c:8]1
[#8]-[c:1]1[c:7][c:6][c:5](-[$(O[H]),$([C](-[O-])=O):4])[c:9][c:8]1